A schematic representation of the two classical apoptotic pathways in mammalian cells
Structural and mechanistic commonalities of amyloid-β and the prion protein. Bianca Da Costa Dias, et al. Prion. 2011 Jul-Sep;5(3):126-137. PMC3226036, F5

A schematic representation of the two classical apoptotic pathways in mammalian cells. The extrinsic is triggered at the cell surface by ligand (CD95L, FASL, TNFα) binding to death receptors (CD95, FASR, TNFR) and the ultimate formation of a death inducing signaling complex (DISC). Conversely the intrinsic pathway involves alterations in mitochondrion permeability as a result of intracellular signals such as DNA damage and oxidative stress. The activation of the aforementioned pathways leads to the cleavage and activation of initiator caspases 8 and caspases 9 respectively. These in turn activate the effector caspases 3 which facilitates DNA fragmentation and cytoskeletal protein degradation-leading to the morphological and physical features characteristic of apoptotic cells (adapted from reference ).

Automatic matches of the figure's words to Homo sapiens gene names (unchecked): FAS, FADD, BAS, BID, DIABLO
